Organism: Saccharomyces cerevisiae S288C
EC: 1.1.1.102

Function:
Catalyzes the reduction of 3-ketodihydrosphingosine (KDS) to dihydrosphingosine (DHS).

Reactions catalysed:
Hydrogen Ion + NADPH + 3-Dehydrosphinganine => NADP + Sphinganine

Enzyme or complex: 3-ketosphinganine reductase (TSC10, UniProt P38342)